MetaCyc pathway class: Cobamide Biosynthesis

ModelSEED biochemistry holds 114 reactions in this class.

Broader classes: Vitamin Biosynthesis; Cofactor, Prosthetic Group, Electron Carrier, and Vitamin Biosynthesis

Narrower classes: 5,6-Dimethylbenzimidazole Biosynthesis; Adenosylcobalamin de novo Biosynthesis; Adenosylcobalamin Salvage from Cobinamide; Adenosylcobamide Biosynthesis; Aminopropanol Phosphate Biosynthesis; cob(II)yrinate a,c-diamide biosynthesis; Cobamide de novo Biosynthesis; Cobinamide Salvage

Pathways whose reactions all fall in this class (27):
- 2-methyladeninyl adenosylcobamide biosynthesis from adenosylcobinamide-GDP (3 reactions)
- 4-methylphenyl adenosylcobamide biosynthesis from adenosylcobinamide-GDP (3 reactions)
- 5,6-dimethylbenzimidazole biosynthesis I (aerobic) (6 reactions)
- 5,6-dimethylbenzimidazole biosynthesis II (anaerobic) (4 reactions)
- 5-hydroxybenzimidazolyl adenosylcobamide biosynthesis from adenosylcobinamide-GDP (3 reactions)
- 5-methoxy-6-methylbenzimidazolyl adenosylcobamide biosynthesis from adenosylcobinamide-GDP (3 reactions)
- 5-methoxybenzimidazolyl adenosylcobamide biosynthesis from adenosylcobinamide-GDP (3 reactions)
- 5-methylbenzimidazolyl adenosylcobamide biosynthesis from adenosylcobinamide-GDP (3 reactions)
- adeninyl adenosylcobamide biosynthesis from adenosylcobinamide-GDP (3 reactions)
- adenosylcobalamin biosynthesis from adenosylcobinamide-GDP I (3 reactions)
- adenosylcobalamin biosynthesis from adenosylcobinamide-GDP II (4 reactions)
- adenosylcobalamin biosynthesis I (anaerobic) (48 reactions)
- adenosylcobalamin biosynthesis II (aerobic) (40 reactions)
- adenosylcobalamin salvage from cobalamin (6 reactions)
- adenosylcobinamide-GDP biosynthesis from cobyrinate a,c-diamide (8 reactions)
- adenosylcobinamide-GDP salvage from cobinamide I (5 reactions)
- adenosylcobinamideGDP salvage from cobinamide II (6 reactions)
- aminopropanol phosphate biosynthesis I (2 reactions)
- aminopropanol phosphate biosynthesis II (5 reactions)
- benzimidazolyl adenosylcobamide biosynthesis from adenosylcobinamide-GDP (3 reactions)
- cob(II)yrinate a,c-diamide biosynthesis I (early cobalt insertion) (21 reactions)
- cob(II)yrinate a,c-diamide biosynthesis II (late cobalt incorporation) (13 reactions)
- cobalamin salvage (eukaryotic) (9 reactions)
- phenyl adenosylcobamide biosynthesis from adenosylcobinamide-GDP (3 reactions)
- superpathway of adenosylcobalamin salvage from cobinamide I (8 reactions)
- superpathway of adenosylcobalamin salvage from cobinamide II (9 reactions)
- tetrapyrrole biosynthesis I (from glutamate) (8 reactions)